iECP_1309: Glycerophospholipid Metabolism (part 2 of 2)
Organism: Escherichia coli 536
246 reactions and 24 genes.

reaction | equation | compartment | EC | gene rule | PMID
2-acyl-glycerophospho-glycerol acyltransferase (n-C18:0) | 2-Acyl-sn-glycero-3-phosphoglycerol (n-C18:0) + ATP + Octadecanoate (n-C18:0) → AMP + Phosphatidylglycerol (dioctadecanoyl, n-C18:0) + Diphosphate | cytosol | - | ECP_2849 | -
Aldose reductase (acetol) | Acetol cytosol + H+ + Nicotinamide adenine dinucleotide - reduced → (R)-Propane-1,2-diol + Nicotinamide adenine dinucleotide | cytosol | - | ECP_4159 | -
Glycerophosphodiester phosphodiesterase (Glycerophosphoinositol) | Sn-Glycero-3-phospho-1-inositol + H2O → Glycerol 3-phosphate + H+ + Myo-Inositol | cytosol | 3.1.4.44 | ECP_3542 | -
Glycerophosphodiester phosphodiesterase (Glycerophosphoinositol) | Sn-Glycero-3-phospho-1-inositol + H2O → Glycerol 3-phosphate + H+ + Myo-Inositol | periplasm | 3.1.4.44 | ECP_2281 | -
Glycerophosphodiester phosphodiesterase (Glycerophosphocholine) | Sn-Glycero-3-phosphocholine + H2O → Choline + Glycerol 3-phosphate + H+ | cytosol | 3.1.4.46, 3.1.4.2 | ECP_3542 | -
Glycerophosphodiester phosphodiesterase (Glycerophosphocholine) | Sn-Glycero-3-phosphocholine + H2O → Choline + Glycerol 3-phosphate + H+ | periplasm | 3.1.4.46, 3.1.4.2 | ECP_2281 | -
Glycerophosphodiester phosphodiesterase (Glycerophosphoserine) | Glycerophosphoserine + H2O → Glycerol 3-phosphate + H+ + L-Serine | cytosol | 3.1.4.46 | ECP_3542 | -
Glycerophosphodiester phosphodiesterase (Glycerophosphoserine) | Glycerophosphoserine + H2O → Glycerol 3-phosphate + H+ + L-Serine | periplasm | 3.1.4.46 | ECP_2281 | -
Lysophospholipase L2 (2-acylglycerophosphoethanolamine, n-C12:0) | 2-Acyl-sn-glycero-3-phosphoethanolamine (n-C12:0) + H2O → Dodecanoate (n-C12:0) + Sn-Glycero-3-phosphoethanolamine + H+ | cytosol | - | ECP_4019 | -
Lysophospholipase L2 (2-acylglycerophosphoethanolamine, n-C14:0) | 2-Acyl-sn-glycero-3-phosphoethanolamine (n-C14:0) + H2O → Sn-Glycero-3-phosphoethanolamine + H+ + Tetradecanoate (n-C14:0) | cytosol | - | ECP_4019 | -
Lysophospholipase L2 (2-acylglycerophosphoethanolamine, n-C14:1) | 2-Acyl-sn-glycero-3-phosphoethanolamine (n-C14:1) + H2O → Sn-Glycero-3-phosphoethanolamine + H+ + Tetradecenoate (n-C14:1) | cytosol | - | ECP_4019 | -
Lysophospholipase L2 (2-acylglycerophosphoethanolamine, n-C16:0) | 2-Acyl-sn-glycero-3-phosphoethanolamine (n-C16:0) + H2O → Sn-Glycero-3-phosphoethanolamine + H+ + Hexadecanoate (n-C16:0) | cytosol | 3.1.1.5 | ECP_4019 | -
Lysophospholipase L2 (2-acylglycerophosphoethanolamine, n-C16:1) | 2-Acyl-sn-glycero-3-phosphoethanolamine (n-C16:1) + H2O → Sn-Glycero-3-phosphoethanolamine + H+ + Hexadecenoate (n-C16:1) | cytosol | - | ECP_4019 | -
Lysophospholipase L2 (2-acylglycerophosphoethanolamine, n-C18:0) | 2-Acyl-sn-glycero-3-phosphoethanolamine (n-C18:0) + H2O → Sn-Glycero-3-phosphoethanolamine + H+ + Octadecanoate (n-C18:0) | cytosol | 3.1.1.5 | ECP_4019 | -
Lysophospholipase L2 (2-acylglycerophosphoethanolamine, n-C18:1) | 2-Acyl-sn-glycero-3-phosphoethanolamine (n-C18:1) + H2O → Sn-Glycero-3-phosphoethanolamine + H+ + Octadecenoate (n-C18:1) | cytosol | - | ECP_4019 | -
Lysophospholipase L2 (2-acylglycerophosphoglycerol, n-C12:0) | 2-Acyl-sn-glycero-3-phosphoglycerol (n-C12:0) + H2O → Dodecanoate (n-C12:0) + Glycerophosphoglycerol + H+ | cytosol | - | ECP_4019 | -
Lysophospholipase L2 (2-acylglycerophosphoglycerol, n-C14:0) | 2-Acyl-sn-glycero-3-phosphoglycerol (n-C14:0) + H2O → Glycerophosphoglycerol + H+ + Tetradecanoate (n-C14:0) | cytosol | - | ECP_4019 | -
Lysophospholipase L2 (2-acylglycerophosphoglycerol, n-C14:1) | 2-Acyl-sn-glycero-3-phosphoglycerol (n-C14:1) + H2O → Glycerophosphoglycerol + H+ + Tetradecenoate (n-C14:1) | cytosol | - | ECP_4019 | -
Lysophospholipase L2 (2-acylglycerophosphoglycerol, n-C16:0) | 2-Acyl-sn-glycero-3-phosphoglycerol (n-C16:0) + H2O → Glycerophosphoglycerol + H+ + Hexadecanoate (n-C16:0) | cytosol | - | ECP_4019 | -
Lysophospholipase L2 (2-acylglycerophosphoglycerol, n-C16:1) | 2-Acyl-sn-glycero-3-phosphoglycerol (n-C16:1) + H2O → Glycerophosphoglycerol + H+ + Hexadecenoate (n-C16:1) | cytosol | - | ECP_4019 | -
Lysophospholipase L2 (2-acylglycerophosphoglycerol, n-C18:0) | 2-Acyl-sn-glycero-3-phosphoglycerol (n-C18:0) + H2O → Glycerophosphoglycerol + H+ + Octadecanoate (n-C18:0) | cytosol | - | ECP_4019 | -
Lysophospholipase L2 (2-acylglycerophosphoglycerol, n-C18:1) | 2-Acyl-sn-glycero-3-phosphoglycerol (n-C18:1) + H2O → Glycerophosphoglycerol + H+ + Octadecenoate (n-C18:1) | cytosol | - | ECP_4019 | -
Lysophospholipase L2 (2-acylglycerophosphotidate, n-C12:0) | 2-dodecanoyl-sn-glycerol 3-phosphate + H2O → Dodecanoate (n-C12:0) + Glycerol 3-phosphate + 2 H+ | cytosol | 3.1.1.5 | ECP_4019 | -
Lysophospholipase L2 (2-acylglycerophosphotidate, n-C14:0) | 2-tetradecanoyl-sn-glycerol 3-phosphate + H2O → Glycerol 3-phosphate + 2 H+ + Tetradecanoate (n-C14:0) | cytosol | 3.1.1.5 | ECP_4019 | -
Lysophospholipase L2 (2-acylglycerophosphotidate, n-C14:1) | 2-tetradec-7-enoyl-sn-glycerol 3-phosphate + H2O → Glycerol 3-phosphate + 2 H+ + Tetradecenoate (n-C14:1) | cytosol | 3.1.1.5 | ECP_4019 | -
Lysophospholipase L2 (2-acylglycerophosphotidate, n-C16:0) | 2-hexadecanoyl-sn-glycerol 3-phosphate + H2O → Glycerol 3-phosphate + 2 H+ + Hexadecanoate (n-C16:0) | cytosol | 3.1.1.5 | ECP_4019 | -
Lysophospholipase L2 (2-acylglycerophosphotidate, n-C16:1) | 2-hexadec-9-enoyl-sn-glycerol 3-phosphate + H2O → Glycerol 3-phosphate + 2 H+ + Hexadecenoate (n-C16:1) | cytosol | - | ECP_4019 | -
Lysophospholipase L2 (2-acylglycerophosphotidate, n-C18:0) | 2-octadecanoyl-sn-glycerol 3-phosphate + H2O → Glycerol 3-phosphate + 2 H+ + Octadecanoate (n-C18:0) | cytosol | 3.1.1.5 | ECP_4019 | -
Lysophospholipase L2 (2-acylglycerophosphotidate, n-C18:1) | 2-octadec-11-enoyl-sn-glycerol 3-phosphate + H2O → Glycerol 3-phosphate + 2 H+ + Octadecenoate (n-C18:1) | cytosol | - | ECP_4019 | -
Phosphatidylglycerol phosphate phosphatase (periplasm, n-C14:0) | H2O + Phosphatidylglycerophosphate (didodecanoyl, n-C12:0) → Phosphatidylglycerol (didodecanoyl, n-C12:0) + Phosphate | periplasm | 3.1.3.27 | ECP_0477 or ECP_1331 | -
Cardiolipin synthase (periplasmic, n-C12:0) | 2 Phosphatidylglycerol (didodecanoyl, n-C12:0) ⇌ Cardiolipin (tetradodecanoyl, n-C12:0) + Glycerol | periplasm | - | ECP_0803 or ECP_1296 | -
Cardiolipin hydrolase (periplasm, n-C12:0) | Cardiolipin (tetradodecanoyl, n-C12:0) + H2O → H+ + 1,2-didodecanoyl-sn-glycerol 3-phosphate + Phosphatidylglycerol (didodecanoyl, n-C12:0) | periplasm | - | - | -
Phosphatidate phosphatase (periplasmic, n-C12:0) | H2O + 1,2-didodecanoyl-sn-glycerol 3-phosphate → 1,2-Diacyl-sn-glycerol (didodecanoyl, n-C12:0) + Phosphate | periplasm | - | ECP_1331 | -
Phospholipase A1 (phosphatidate, n-C12:0) (periplasm) | H2O + 1,2-didodecanoyl-sn-glycerol 3-phosphate → 2-dodecanoyl-sn-glycerol 3-phosphate + Dodecanoate (n-C12:0) | periplasm | 3.1.1.32 | ECP_4015 | -
Phospholipase A2 (phosphatidate, n-C12:0) (periplasm) | H2O + 1,2-didodecanoyl-sn-glycerol 3-phosphate → 1-dodecanoyl-sn-glycerol 3-phosphate + Dodecanoate (n-C12:0) + H+ | periplasm | 3.1.1.4 | ECP_4015 | -
Lysophospholipase L1 (2-acylglycerophosphotidate, n-C12:0) (periplasm) | 1-dodecanoyl-sn-glycerol 3-phosphate + H2O → Dodecanoate (n-C12:0) + Glycerol 3-phosphate + H+ | periplasm | 3.1.1.5 | ECP_0560 | -
Phospholipase A1 (phosphatidylglycerol, n-C12:0) (periplasm) | H2O + Phosphatidylglycerol (didodecanoyl, n-C12:0) → 2-Acyl-sn-glycero-3-phosphoglycerol (n-C12:0) + Dodecanoate (n-C12:0) + H+ | periplasm | - | ECP_4015 | -
Phospholipase A2 (phosphatidylglycerol, n-C12:0) (periplasm) | H2O + Phosphatidylglycerol (didodecanoyl, n-C12:0) → 1-Acyl-sn-glycero-3-phosphoglycerol (n-C12:0) + Dodecanoate (n-C12:0) + H+ | periplasm | - | ECP_4015 | -
Lysophospholipase L1 (2-acylglycerophosphoglycerol, n-C12:0) (periplasm) | 1-Acyl-sn-glycero-3-phosphoglycerol (n-C12:0) + H2O → Dodecanoate (n-C12:0) + Glycerophosphoglycerol + H+ | periplasm | - | ECP_0560 | -
Glycerophosphodiester phosphodiesterase (Glycerophosphoglycerol) | Glycerophosphoglycerol + H2O → Glycerol 3-phosphate + Glycerol + H+ | periplasm | 3.1.4.46 | ECP_2281 | -
Cardiolipin synthase (periplasmic, n-C14:0) | 2 Phosphatidylglycerol (ditetradecanoyl, n-C14:0) ⇌ Cardiolipin (tetratetradecanoyl, n-C14:0) + Glycerol | periplasm | - | ECP_1296 or ECP_0803 | -
Cardiolipin hydrolase (periplasm, n-C14:0) | Cardiolipin (tetratetradecanoyl, n-C14:0) + H2O → H+ + 1,2-ditetradecanoyl-sn-glycerol 3-phosphate + Phosphatidylglycerol (ditetradecanoyl, n-C14:0) | periplasm | - | - | -
Phosphatidate phosphatase (periplasmic, n-C14:0) | H2O + 1,2-ditetradecanoyl-sn-glycerol 3-phosphate → 1,2-Diacyl-sn-glycerol (ditetradecanoyl, n-C14:0) + Phosphate | periplasm | - | ECP_1331 | -
Phospholipase A1 (phosphatidate, n-C14:0) (periplasm) | H2O + 1,2-ditetradecanoyl-sn-glycerol 3-phosphate → 2-tetradecanoyl-sn-glycerol 3-phosphate + Tetradecanoate (n-C14:0) | periplasm | 3.1.1.32 | ECP_4015 | -
Phospholipase A2 (phosphatidate, n-C14:0) (periplasm) | H2O + 1,2-ditetradecanoyl-sn-glycerol 3-phosphate → 1-tetradecanoyl-sn-glycerol 3-phosphate + H+ + Tetradecanoate (n-C14:0) | periplasm | 3.1.1.4 | ECP_4015 | -
Lysophospholipase L1 (2-acylglycerophosphotidate, n-C14:0) (periplasm) | 1-tetradecanoyl-sn-glycerol 3-phosphate + H2O → Glycerol 3-phosphate + H+ + Tetradecanoate (n-C14:0) | periplasm | 3.1.1.5 | ECP_0560 | -
Phospholipase A1 (phosphatidylglycerol, n-C14:0) (periplasm) | H2O + Phosphatidylglycerol (ditetradecanoyl, n-C14:0) → 2-Acyl-sn-glycero-3-phosphoglycerol (n-C14:0) + H+ + Tetradecanoate (n-C14:0) | periplasm | - | ECP_4015 | -
Phospholipase A2 (phosphatidylglycerol, n-C14:0) (periplasm) | H2O + Phosphatidylglycerol (ditetradecanoyl, n-C14:0) → 1-Acyl-sn-glycero-3-phosphoglycerol (n-C14:0) + H+ + Tetradecanoate (n-C14:0) | periplasm | - | ECP_4015 | -
Lysophospholipase L1 (2-acylglycerophosphoglycerol, n-C14:0) (periplasm) | 1-Acyl-sn-glycero-3-phosphoglycerol (n-C14:0) + H2O → Glycerophosphoglycerol + H+ + Tetradecanoate (n-C14:0) | periplasm | - | ECP_0560 | -
Cardiolipin synthase (periplasmic, n-C14:1) | 2 Phosphatidylglycerol (ditetradec-7-enoyl, n-C14:1) ⇌ Cardiolipin (tetratetradec-7-enoyl, n-C14:1) + Glycerol | periplasm | - | ECP_0803 or ECP_1296 | -
Cardiolipin hydrolase (periplasm, n-C14:1) | Cardiolipin (tetratetradec-7-enoyl, n-C14:1) + H2O → H+ + 1,2-ditetradec-7-enoyl-sn-glycerol 3-phosphate + Phosphatidylglycerol (ditetradec-7-enoyl, n-C14:1) | periplasm | - | - | -
Phosphatidate phosphatase (periplasmic, n-C14:1) | H2O + 1,2-ditetradec-7-enoyl-sn-glycerol 3-phosphate → 1,2-Diacyl-sn-glycerol (ditetradec-7-enoyl, n-C14:1) + Phosphate | periplasm | - | ECP_1331 | -
Phospholipase A1 (phosphatidate, n-C14:1) (periplasm) | H2O + 1,2-ditetradec-7-enoyl-sn-glycerol 3-phosphate → 2-tetradec-7-enoyl-sn-glycerol 3-phosphate + Tetradecenoate (n-C14:1) | periplasm | 3.1.1.32 | ECP_4015 | -
Phospholipase A2 (phosphatidate, n-C14:1) (periplasm) | H2O + 1,2-ditetradec-7-enoyl-sn-glycerol 3-phosphate → 1-tetradec-7-enoyl-sn-glycerol 3-phosphate + H+ + Tetradecenoate (n-C14:1) | periplasm | 3.1.1.4 | ECP_4015 | -
Lysophospholipase L1 (2-acylglycerophosphotidate, n-C14:1) (periplasm) | 1-tetradec-7-enoyl-sn-glycerol 3-phosphate + H2O → Glycerol 3-phosphate + H+ + Tetradecenoate (n-C14:1) | periplasm | 3.1.1.5 | ECP_0560 | -
Phospholipase A1 (phosphatidylglycerol, n-C14:1) (periplasm) | H2O + Phosphatidylglycerol (ditetradec-7-enoyl, n-C14:1) → 2-Acyl-sn-glycero-3-phosphoglycerol (n-C14:1) + H+ + Tetradecenoate (n-C14:1) | periplasm | - | ECP_4015 | -
Phospholipase A2 (phosphatidylglycerol, n-C14:1) (periplasm) | H2O + Phosphatidylglycerol (ditetradec-7-enoyl, n-C14:1) → 1-Acyl-sn-glycero-3-phosphoglycerol (n-C14:1) + H+ + Tetradecenoate (n-C14:1) | periplasm | - | ECP_4015 | -
Lysophospholipase L1 (2-acylglycerophosphoglycerol, n-C14:1) (periplasm) | 1-Acyl-sn-glycero-3-phosphoglycerol (n-C14:1) + H2O → Glycerophosphoglycerol + H+ + Tetradecenoate (n-C14:1) | periplasm | - | ECP_0560 | -
Cardiolipin synthase (periplasmic, n-C16:0) | 2 Phosphatidylglycerol (dihexadecanoyl, n-C16:0) ⇌ Cardiolipin (tetrahexadecanoyl, n-C16:0) + Glycerol | periplasm | - | ECP_0803 or ECP_1296 | -
Cardiolipin hydrolase (periplasm, n-C16:0) | Cardiolipin (tetrahexadecanoyl, n-C16:0) + H2O → H+ + 1,2-dihexadecanoyl-sn-glycerol 3-phosphate + Phosphatidylglycerol (dihexadecanoyl, n-C16:0) | periplasm | - | - | -
Phosphatidate phosphatase (periplasmic, n-C16:0) | H2O + 1,2-dihexadecanoyl-sn-glycerol 3-phosphate → 1,2-Diacyl-sn-glycerol (dihexadecanoyl, n-C16:0) + Phosphate | periplasm | 3.1.3.4 | ECP_1331 | -
Phospholipase A1 (phosphatidate, n-C16:0) (periplasm) | H2O + 1,2-dihexadecanoyl-sn-glycerol 3-phosphate → 2-hexadecanoyl-sn-glycerol 3-phosphate + Hexadecanoate (n-C16:0) | periplasm | 3.1.1.32 | ECP_4015 | -
Phospholipase A2 (phosphatidate, n-C16:0) (periplasm) | H2O + 1,2-dihexadecanoyl-sn-glycerol 3-phosphate → 1-hexadecanoyl-sn-glycerol 3-phosphate + H+ + Hexadecanoate (n-C16:0) | periplasm | 3.1.1.4 | ECP_4015 | -
Lysophospholipase L1 (2-acylglycerophosphotidate, n-C16:0) (periplasm) | 1-hexadecanoyl-sn-glycerol 3-phosphate + H2O → Glycerol 3-phosphate + H+ + Hexadecanoate (n-C16:0) | periplasm | 3.1.1.5 | ECP_0560 | -
Phospholipase A1 (phosphatidylglycerol, n-C16:0) (periplasm) | H2O + Phosphatidylglycerol (dihexadecanoyl, n-C16:0) → 2-Acyl-sn-glycero-3-phosphoglycerol (n-C16:0) + H+ + Hexadecanoate (n-C16:0) | periplasm | - | ECP_4015 | -
Phospholipase A2 (phosphatidylglycerol, n-C16:0) (periplasm) | H2O + Phosphatidylglycerol (dihexadecanoyl, n-C16:0) → 1-Acyl-sn-glycero-3-phosphoglycerol (n-C16:0) + H+ + Hexadecanoate (n-C16:0) | periplasm | - | ECP_4015 | -
Lysophospholipase L1 (2-acylglycerophosphoglycerol, n-C16:0) (periplasm) | 1-Acyl-sn-glycero-3-phosphoglycerol (n-C16:0) + H2O → Glycerophosphoglycerol + H+ + Hexadecanoate (n-C16:0) | periplasm | - | ECP_0560 | -
Cardiolipin synthase (periplasmic, n-C16:1) | 2 Phosphatidylglycerol (dihexadec-9-enoyl, n-C16:1) ⇌ Cardiolipin (tetrahexadec-9-enoyl, n-C16:1) + Glycerol | periplasm | - | ECP_1296 or ECP_0803 | -
Cardiolipin hydrolase (periplasm, n-C16:1) | Cardiolipin (tetrahexadec-9-enoyl, n-C16:1) + H2O → H+ + 1,2-dihexadec-9-enoyl-sn-glycerol 3-phosphate + Phosphatidylglycerol (dihexadec-9-enoyl, n-C16:1) | periplasm | - | - | -
Phosphatidate phosphatase (periplasmic, n-C16:1) | H2O + 1,2-dihexadec-9-enoyl-sn-glycerol 3-phosphate → 1,2-Diacyl-sn-glycerol (dihexadec-9-enoyl, n-C16:1) + Phosphate | periplasm | - | ECP_1331 | -
Phospholipase A1 (phosphatidate, n-C16:1) (periplasm) | H2O + 1,2-dihexadec-9-enoyl-sn-glycerol 3-phosphate → 2-hexadec-9-enoyl-sn-glycerol 3-phosphate + Hexadecenoate (n-C16:1) | periplasm | - | ECP_4015 | -
Phospholipase A2 (phosphatidate, n-C16:1) (periplasm) | H2O + 1,2-dihexadec-9-enoyl-sn-glycerol 3-phosphate → 1-hexadec-9-enoyl-sn-glycerol 3-phosphate + H+ + Hexadecenoate (n-C16:1) | periplasm | - | ECP_4015 | -
Lysophospholipase L1 (2-acylglycerophosphotidate, n-C16:1) (periplasm) | 1-hexadec-9-enoyl-sn-glycerol 3-phosphate + H2O → Glycerol 3-phosphate + H+ + Hexadecenoate (n-C16:1) | periplasm | - | ECP_0560 | -
Phospholipase A1 (phosphatidylglycerol, n-C16:1) (periplasm) | H2O + Phosphatidylglycerol (dihexadec-9-enoyl, n-C16:1) → 2-Acyl-sn-glycero-3-phosphoglycerol (n-C16:1) + H+ + Hexadecenoate (n-C16:1) | periplasm | - | ECP_4015 | -
Phospholipase A2 (phosphatidylglycerol, n-C16:1) (periplasm) | H2O + Phosphatidylglycerol (dihexadec-9-enoyl, n-C16:1) → 1-Acyl-sn-glycero-3-phosphoglycerol (n-C16:1) + H+ + Hexadecenoate (n-C16:1) | periplasm | - | ECP_4015 | -
Lysophospholipase L1 (2-acylglycerophosphoglycerol, n-C16:1) (periplasm) | 1-Acyl-sn-glycero-3-phosphoglycerol (n-C16:1) + H2O → Glycerophosphoglycerol + H+ + Hexadecenoate (n-C16:1) | periplasm | - | ECP_0560 | -
Cardiolipin synthase (periplasmic, n-C18:0) | 2 Phosphatidylglycerol (dioctadecanoyl, n-C18:0) ⇌ Cardiolipin (tetraoctadecanoyl, n-C18:0) + Glycerol | periplasm | - | ECP_0803 or ECP_1296 | -
Cardiolipin hydrolase (periplasm, n-C18:0) | Cardiolipin (tetraoctadecanoyl, n-C18:0) + H2O → H+ + 1,2-dioctadecanoyl-sn-glycerol 3-phosphate + Phosphatidylglycerol (dioctadecanoyl, n-C18:0) | periplasm | - | - | -
Phosphatidate phosphatase (periplasmic, n-C18:0) | H2O + 1,2-dioctadecanoyl-sn-glycerol 3-phosphate → 1,2-Diacyl-sn-glycerol (dioctadecanoyl, n-C18:0) + Phosphate | periplasm | - | ECP_1331 | -
Phospholipase A1 (phosphatidate, n-C18:0) (periplasm) | H2O + 1,2-dioctadecanoyl-sn-glycerol 3-phosphate → 2-octadecanoyl-sn-glycerol 3-phosphate + Octadecanoate (n-C18:0) | periplasm | 3.1.1.32 | ECP_4015 | -
Phospholipase A2 (phosphatidate, n-C18:0) (periplasm) | H2O + 1,2-dioctadecanoyl-sn-glycerol 3-phosphate → 1-octadecanoyl-sn-glycerol 3-phosphate + H+ + Octadecanoate (n-C18:0) | periplasm | 3.1.1.4 | ECP_4015 | -
Lysophospholipase L1 (2-acylglycerophosphotidate, n-C18:0) (periplasm) | 1-octadecanoyl-sn-glycerol 3-phosphate + H2O → Glycerol 3-phosphate + H+ + Octadecanoate (n-C18:0) | periplasm | 3.1.1.5 | ECP_0560 | -
Phospholipase A1 (phosphatidylglycerol, n-C18:0) (periplasm) | H2O + Phosphatidylglycerol (dioctadecanoyl, n-C18:0) → 2-Acyl-sn-glycero-3-phosphoglycerol (n-C18:0) + H+ + Octadecanoate (n-C18:0) | periplasm | - | ECP_4015 | -
Phospholipase A2 (phosphatidylglycerol, n-C18:0) (periplasm) | H2O + Phosphatidylglycerol (dioctadecanoyl, n-C18:0) → 1-Acyl-sn-glycero-3-phosphoglycerol (n-C18:0) + H+ + Octadecanoate (n-C18:0) | periplasm | - | ECP_4015 | -
Lysophospholipase L1 (2-acylglycerophosphoglycerol, n-C18:0) (periplasm) | 1-Acyl-sn-glycero-3-phosphoglycerol (n-C18:0) + H2O → Glycerophosphoglycerol + H+ + Octadecanoate (n-C18:0) | periplasm | - | ECP_0560 | -
Cardiolipin synthase (periplasmic, n-C18:1) | 2 Phosphatidylglycerol (dioctadec-11-enoyl, n-C18:1) ⇌ Cardiolipin (tetraoctadec-11-enoyl, n-C18:1) + Glycerol | periplasm | - | ECP_0803 or ECP_1296 | -
Cardiolipin hydrolase (periplasm, n-C18:1) | Cardiolipin (tetraoctadec-11-enoyl, n-C18:1) + H2O → H+ + 1,2-dioctadec-11-enoyl-sn-glycerol 3-phosphate + Phosphatidylglycerol (dioctadec-11-enoyl, n-C18:1) | periplasm | - | - | -
Phosphatidate phosphatase (periplasmic, n-C18:1) | H2O + 1,2-dioctadec-11-enoyl-sn-glycerol 3-phosphate → 1,2-Diacyl-sn-glycerol (dioctadec-11-enoyl, n-C18:1) + Phosphate | periplasm | - | ECP_1331 | -
Phospholipase A1 (phosphatidate, n-C18:1) (periplasm) | H2O + 1,2-dioctadec-11-enoyl-sn-glycerol 3-phosphate → 2-octadec-11-enoyl-sn-glycerol 3-phosphate + Octadecenoate (n-C18:1) | periplasm | - | ECP_4015 | -
Phospholipase A2 (phosphatidate, n-C18:1) (periplasm) | H2O + 1,2-dioctadec-11-enoyl-sn-glycerol 3-phosphate → 1-octadec-11-enoyl-sn-glycerol 3-phosphate + H+ + Octadecenoate (n-C18:1) | periplasm | - | ECP_4015 | -
Lysophospholipase L1 (2-acylglycerophosphotidate, n-C18:1) (periplasm) | 1-octadec-11-enoyl-sn-glycerol 3-phosphate + H2O → Glycerol 3-phosphate + H+ + Octadecenoate (n-C18:1) | periplasm | - | ECP_0560 | -
Phospholipase A1 (phosphatidylglycerol, n-C18:1) (periplasm) | H2O + Phosphatidylglycerol (dioctadec-11-enoyl, n-C18:1) → 2-Acyl-sn-glycero-3-phosphoglycerol (n-C18:1) + H+ + Octadecenoate (n-C18:1) | periplasm | - | ECP_4015 | -
Phospholipase A2 (phosphatidylglycerol, n-C18:1) (periplasm) | H2O + Phosphatidylglycerol (dioctadec-11-enoyl, n-C18:1) → 1-Acyl-sn-glycero-3-phosphoglycerol (n-C18:1) + H+ + Octadecenoate (n-C18:1) | periplasm | - | ECP_4015 | -
Lysophospholipase L1 (2-acylglycerophosphoglycerol, n-C18:1) (periplasm) | 1-Acyl-sn-glycero-3-phosphoglycerol (n-C18:1) + H2O → Glycerophosphoglycerol + H+ + Octadecenoate (n-C18:1) | periplasm | - | ECP_0560 | -
Phosphatidylglycerol phosphate phosphatase (periplasm, n-C14:0) | H2O + Phosphatidylglycerophosphate (ditetradecanoyl, n-C14:0) → Phosphatidylglycerol (ditetradecanoyl, n-C14:0) + Phosphate | periplasm | - | ECP_0477 or ECP_1331 | -
Phosphatidylglycerol phosphate phosphatase (periplasm, n-C14:1) | H2O + Phosphatidylglycerophosphate (ditetradec-7-enoyl, n-C14:1) → Phosphatidylglycerol (ditetradec-7-enoyl, n-C14:1) + Phosphate | periplasm | - | ECP_0477 or ECP_1331 | -
Phosphatidylglycerol phosphate phosphatase (periplasm, n-C16:0) | H2O + Phosphatidylglycerophosphate (dihexadecanoyl, n-C16:0) → Phosphatidylglycerol (dihexadecanoyl, n-C16:0) + Phosphate | periplasm | 3.1.3.27 | ECP_0477 or ECP_1331 | -
Phosphatidylglycerol phosphate phosphatase (periplasm, n-C16:1) | H2O + Phosphatidylglycerophosphate (dihexadec-9-enoyl, n-C16:1) → Phosphatidylglycerol (dihexadec-9-enoyl, n-C16:1) + Phosphate | periplasm | 3.1.3.27 | ECP_0477 or ECP_1331 | -
Phosphatidylglycerol phosphate phosphatase (periplasm, n-C18:0) | H2O + Phosphatidylglycerophosphate (dioctadecanoyl, n-C18:0) → Phosphatidylglycerol (dioctadecanoyl, n-C18:0) + Phosphate | periplasm | 3.1.3.27 | ECP_0477 or ECP_1331 | -
Phosphatidylglycerol phosphate phosphatase (periplasm, n-C18:1) | H2O + Phosphatidylglycerophosphate (dioctadec-11-enoyl, n-C18:1) → Phosphatidylglycerol (dioctadec-11-enoyl, n-C18:1) + Phosphate | periplasm | 3.1.3.27 | ECP_0477 or ECP_1331 | -
Phospholipase A1 (phosphatidylethanolamine, n-C12:0) (periplasm) | H2O + Phosphatidylethanolamine (didodecanoyl, n-C12:0) → 2-Acyl-sn-glycero-3-phosphoethanolamine (n-C12:0) + Dodecanoate (n-C12:0) + H+ | periplasm | - | ECP_4015 | -
Phospholipase A1 (phosphatidylethanolamine, n-C14:0) (periplasm) | H2O + Phosphatidylethanolamine (ditetradecanoyl, n-C14:0) → 2-Acyl-sn-glycero-3-phosphoethanolamine (n-C14:0) + H+ + Tetradecanoate (n-C14:0) | periplasm | - | ECP_4015 | -
Phospholipase A1 (phosphatidylethanolamine, n-C14:1) (periplasm) | H2O + Phosphatidylethanolamine (ditetradec-7-enoyl, n-C14:1) → 2-Acyl-sn-glycero-3-phosphoethanolamine (n-C14:1) + H+ + Tetradecenoate (n-C14:1) | periplasm | - | ECP_4015 | -
Phospholipase A1 (phosphatidylethanolamine, n-C16:0) (periplasm) | H2O + Phosphatidylethanolamine (dihexadecanoyl, n-C16:0) → 2-Acyl-sn-glycero-3-phosphoethanolamine (n-C16:0) + H+ + Hexadecanoate (n-C16:0) | periplasm | 3.1.1.32 | ECP_4015 | -
Phospholipase A1 (phosphatidylethanolamine, n-C16:1) (periplasm) | H2O + Phosphatidylethanolamine (dihexadec-9enoyl, n-C16:1) → 2-Acyl-sn-glycero-3-phosphoethanolamine (n-C16:1) + H+ + Hexadecenoate (n-C16:1) | periplasm | - | ECP_4015 | -
Phospholipase A1 (phosphatidylethanolamine, n-C18:0) (periplasm) | H2O + Phosphatidylethanolamine (dioctadecanoyl, n-C18:0) → 2-Acyl-sn-glycero-3-phosphoethanolamine (n-C18:0) + H+ + Octadecanoate (n-C18:0) | periplasm | 3.1.1.32 | ECP_4015 | -
Phospholipase A1 (phosphatidylethanolamine, n-C18:1) (periplasm) | H2O + Phosphatidylethanolamine (dioctadec-11-enoyl, n-C18:1) → 2-Acyl-sn-glycero-3-phosphoethanolamine (n-C18:1) + H+ + Octadecenoate (n-C18:1) | periplasm | - | ECP_4015 | -
Phospholipase A2 (phosphatidylethanolamine, n-C12:0) (periplasm) | H2O + Phosphatidylethanolamine (didodecanoyl, n-C12:0) → 1-Acyl-sn-glycero-3-phosphoethanolamine (n-C12:0) + Dodecanoate (n-C12:0) + H+ | periplasm | - | ECP_4015 | -
Lysophospholipase L1 (2-acylglycerophosphoethanolamine, n-C12:0) (periplasm) | 1-Acyl-sn-glycero-3-phosphoethanolamine (n-C12:0) + H2O → Dodecanoate (n-C12:0) + Sn-Glycero-3-phosphoethanolamine + H+ | periplasm | - | ECP_0560 | -
Glycerophosphodiester phosphodiesterase (Glycerophosphoethanolamine) | Sn-Glycero-3-phosphoethanolamine + H2O → Ethanolamine + Glycerol 3-phosphate + H+ | periplasm | 3.1.4.46, 3.1.4.2 | ECP_2281 | -
Phospholipase A2 (phosphatidylethanolamine, n-C14:0) (periplasm) | H2O + Phosphatidylethanolamine (ditetradecanoyl, n-C14:0) → 1-Acyl-sn-glycero-3-phosphoethanolamine (n-C14:0) + H+ + Tetradecanoate (n-C14:0) | periplasm | - | ECP_4015 | -
Lysophospholipase L1 (2-acylglycerophosphoethanolamine, n-C14:0) (periplasm) | 1-Acyl-sn-glycero-3-phosphoethanolamine (n-C14:0) + H2O → Sn-Glycero-3-phosphoethanolamine + H+ + Tetradecanoate (n-C14:0) | periplasm | - | ECP_0560 | -
Phospholipase A2 (phosphatidylethanolamine, n-C14:1) (periplasm) | H2O + Phosphatidylethanolamine (ditetradec-7-enoyl, n-C14:1) → 1-Acyl-sn-glycero-3-phosphoethanolamine (n-C14:1) + H+ + Tetradecenoate (n-C14:1) | periplasm | - | ECP_4015 | -
Lysophospholipase L1 (2-acylglycerophosphoethanolamine, n-C14:1) (periplasm) | 1-Acyl-sn-glycero-3-phosphoethanolamine (n-C14:1) + H2O → Sn-Glycero-3-phosphoethanolamine + H+ + Tetradecenoate (n-C14:1) | periplasm | - | ECP_0560 | -
Phospholipase A2 (phosphatidylethanolamine, n-C16:0) (periplasm) | H2O + Phosphatidylethanolamine (dihexadecanoyl, n-C16:0) → 1-Acyl-sn-glycero-3-phosphoethanolamine (n-C16:0) + H+ + Hexadecanoate (n-C16:0) | periplasm | - | ECP_4015 | -
Lysophospholipase L1 (2-acylglycerophosphoethanolamine, n-C16:0) (periplasm) | 1-Acyl-sn-glycero-3-phosphoethanolamine (n-C16:0) + H2O → Sn-Glycero-3-phosphoethanolamine + H+ + Hexadecanoate (n-C16:0) | periplasm | - | ECP_0560 | -
Phospholipase A2 (phosphatidylethanolamine, n-C16:1) (periplasm) | H2O + Phosphatidylethanolamine (dihexadec-9enoyl, n-C16:1) → 1-Acyl-sn-glycero-3-phosphoethanolamine (n-C16:1) + H+ + Hexadecenoate (n-C16:1) | periplasm | - | ECP_4015 | -
Lysophospholipase L1 (2-acylglycerophosphoethanolamine, n-C16:1) (periplasm) | 1-Acyl-sn-glycero-3-phosphoethanolamine (n-C16:1) + H2O → Sn-Glycero-3-phosphoethanolamine + H+ + Hexadecenoate (n-C16:1) | periplasm | - | ECP_0560 | -
Phospholipase A2 (phosphatidylethanolamine, n-C18:0) (periplasm) | H2O + Phosphatidylethanolamine (dioctadecanoyl, n-C18:0) → 1-Acyl-sn-glycero-3-phosphoethanolamine (n-C18:0) + H+ + Octadecanoate (n-C18:0) | periplasm | - | ECP_4015 | -
Lysophospholipase L1 (2-acylglycerophosphoethanolamine, n-C18:0) (periplasm) | 1-Acyl-sn-glycero-3-phosphoethanolamine (n-C18:0) + H2O → Sn-Glycero-3-phosphoethanolamine + H+ + Octadecanoate (n-C18:0) | periplasm | - | ECP_0560 | -
Phospholipase A2 (phosphatidylethanolamine, n-C18:1) (periplasm) | H2O + Phosphatidylethanolamine (dioctadec-11-enoyl, n-C18:1) → 1-Acyl-sn-glycero-3-phosphoethanolamine (n-C18:1) + H+ + Octadecenoate (n-C18:1) | periplasm | - | ECP_4015 | -
Lysophospholipase L1 (2-acylglycerophosphoethanolamine, n-C18:1) (periplasm) | 1-Acyl-sn-glycero-3-phosphoethanolamine (n-C18:1) + H2O → Sn-Glycero-3-phosphoethanolamine + H+ + Octadecenoate (n-C18:1) | periplasm | - | ECP_0560 | -